Hnrnpk (MGI:MGI:99894)
GO-CAM causal activity model. Organism: Mus musculus.

Annotated activities:
- Hnrnpk has RNA binding; occurs in brain [PMID 20548952]
- Hnrnpk has RNA binding [PMID 20673990]
- Hnrnpk acts causally upstream of or within negative regulation of apoptotic process [GO_REF:0000008]
- Hnrnpk acts causally upstream of or within negative regulation of mRNA splicing, via spliceosome [PMID 23636947]
- Hnrnpk acts causally upstream of or within regulation of intrinsic apoptotic signaling pathway in response to DNA damage by p53 class mediator [PMID 20673990]
- Hnrnpk acts causally upstream of or within positive regulation of transcription by RNA polymerase II [PMID 24530304]
- Hnrnpk has protein binding; input Fyn [PMID 9185665]